MNXR149653: reaction in the MetaNetX namespace

Reaction: (S)-DNPA = 5-Deoxodihydrokalafungin
Not balanced or not checked.
Compounds:
- (S)-DNPA (MNXM6021; chebi:31034), C16H14O5, charge 0, SMILES CC1=C2C(=O)C3=C(C=CC=C3O)C=C2C[C@@H](CC(=O)O)O1
- 5-Deoxodihydrokalafungin (MNXM730788; chebi:31131), C16H16O5, charge 0, SMILES C[C@H]1O[C@H](CC(=O)O)CC2=C1C(=O)C1=C(C=CC=C1O)C2

The same reaction in each source database:
- KEGG R06695: (S)-DNPA <=> 6-Deoxydihydrokalafungin
